Organism: Homo sapiens

Ligands in cell-cell communication lists:
CALM1 (Calmodulin-1): listed by CellTalkDB, LIANA consensus, LRdb, NicheNet v1, NicheNet v2, OmniPath ligrecextra, iTALK; PMID 17032767, 12626507
CALM2 (Calmodulin-2): listed by NicheNet v1, NicheNet v2
CALM3 (Calmodulin-3): listed by NicheNet v1, NicheNet v2
PKD1 (Polycystin-1): listed by NicheNet v1; predicted

Receptor: CNGA2
Protein name: Cyclic nucleotide-gated channel alpha-2